# PurR regulon

Organism: Lactobacillus sakei subsp. sakei 23K
Source: RegPrecise 3
Regulator type: Transcription factor
Regulation mode: repressor
Size: 16 genes in 6 operons
Method: comparative genomics reconstruction; positions are relative to the first gene's start codon

Regulated operons:
Operon purC-purS-purQ-purL-purF-purM-purN-purH-purD
  Sites: ATAAACGAACTTT at -110 (score 4.9); AAAAACGAACAAT at -58 (score 5.6)
  purC (LSA0655): Phosphoribosylaminoimidazole-succinocarboxamide synthase (EC 6.3.2.6)
  purS (LSA0656): Phosphoribosylformylglycinamidine synthase, PurS subunit (EC 6.3.5.3)
  purQ (LSA0657): Phosphoribosylformylglycinamidine synthase, glutamine amidotransferase subunit (EC 6.3.5.3)
  purL (LSA0658): Phosphoribosylformylglycinamidine synthase, synthetase subunit (EC 6.3.5.3)
  purF (LSA0659): Amidophosphoribosyltransferase (EC 2.4.2.14)
  purM (LSA0660): Phosphoribosylformylglycinamidine cyclo-ligase (EC 6.3.3.1)
  purN (LSA0661): Phosphoribosylglycinamide formyltransferase (EC 2.1.2.2)
  purH (LSA0662): IMP cyclohydrolase (EC 3.5.4.10) / Phosphoribosylaminoimidazolecarboxamide formyltransferase (EC 2.1.2.3)
  purD (LSA0663): Phosphoribosylamine--glycine ligase (EC 6.3.4.13)
Operon purE-purK-purB
  Site: TAACACGTACAAT at -112 (score 4.3)
  purE (LSA0652): Phosphoribosylaminoimidazole carboxylase catalytic subunit (EC 4.1.1.21)
  purK (LSA0653): Phosphoribosylaminoimidazole carboxylase ATPase subunit (EC 4.1.1.21)
  purB (LSA0654): Adenylosuccinate lyase (EC 4.3.2.2)
Operon guaB
  Site: TAATACGAACATT at -56 (score 4.9)
  guaB (LSA0276): Inosine-5'-monophosphate dehydrogenase (EC 1.1.1.205)
Operon pbuO
  Site: AAACACGAACTAT at -101 (score 5.4)
  pbuO (LSA0087): Guanine/hypoxanthine permease
Operon glmU
  Site: AATCACGAATATT at -24 (score 4.2)
  glmU (LSA1648): N-acetylglucosamine-1-phosphate uridyltransferase (EC 2.7.7.23) / Glucosamine-1-phosphate N-acetyltransferase (EC 2.3.1.157)
Operon purR
  Site: AAAAACGAACAAT at -120 (score 5.6)
  purR (LSA1651): Purine metabolism transcriptional regulator PurR, PurR family

Biological process: Purine metabolism
Effector: 5-phosphoribosyl 1-pyrophosphate
Regulator family: PurR
Regulator locus tag: LSA1651
Regulog: PurR - Lactobacillaceae
